# Caranine <=> Lycorine
KEGG reaction R11753

[Equation]
Caranine <=> Lycorine

[Compounds]
- Caranine (C08521, C16H17NO3)
- Lycorine (C08532, C16H17NO4)

[Substrate-product pairs]
- Caranine / Lycorine (RC00524)

[Pathways]
- Isoquinoline alkaloid biosynthesis (map00950)

[Comment]
- incomplete reaction
